MNXR202229: geranylgeranyl diphosphate-lyase [(-)-cyatha-3,12-diene-forming]

Reaction: diphosphate + (-)-cyatha-3,12-diene = (2E,6E,10E)-geranylgeranyl diphosphate
Mass and charge balanced.
Compounds:
- diphosphate (MNXM11; chebi:33019), HO7P2, charge -3, SMILES [H]OP(=O)([O-])OP(=O)([O-])[O-]
- (-)-cyatha-3,12-diene (MNXM1378101; chebi:193155), C20H32, charge 0, SMILES CC1=CC[C@]2(C)CC[C@@]3(C)CCC(C(C)C)=C3[C@H]2CC1
- (2E,6E,10E)-geranylgeranyl diphosphate (MNXM728266; chebi:58756), C20H33O7P2, charge -3, SMILES CC(C)=CCC/C(C)=C/CC/C(C)=C/CC/C(C)=C/COP(=O)([O-])OP(=O)([O-])[O-]
EC numbers: 4.2.3.206 ((-)-cyatha-3,12-diene synthase)

The same reaction in each source database:
- KEGG R13099 (geranylgeranyl diphosphate-lyase [(-)-cyatha-3,12-diene-forming]): Geranylgeranyl diphosphate <=> (-)-Cyatha-3,12-diene + Diphosphate
- MetaCyc RXN-23530: geranylgeranyl diphosphate => (-)-cyatha-3,12-diene + diphosphate
- Rhea 75147: (2E,6E,10E)-geranylgeranyl diphosphate = (-)-cyatha-3,12-diene + diphosphate
